OptFlux repository model iAbaylyiV4: indole-3-acetate degradation
Organism: Acinetobacter baylyi ADP1
1 reaction and 3 genes.
The model file names no subsystems; reactions are grouped by the subsystem or pathway that their identifiers have in BiGG, VMH, KEGG or MetaCyc, so a group may be only a fragment of its pathway.

1. anthranilate 1,2-dioxygenase (deaminating, decarboxylating) (1.14.12.1-RXN)
   o2 + 2-aminobenzoate + nadph → nh4+ + nadp + co2 + catechol  (cytosol)
   Genes: antA and antB and antC

Genes: antA, antB, antC